MNXR133037: alcohol dehydrogenase (NADP(+))

Reaction: 4-Methoxybenzyl alcohol + NADP(+) = H(+) + 4-methoxybenzaldehyde + NADPH
Mass and charge balanced.
EC numbers: 1.1.1.2 (alcohol dehydrogenase (NADP(+))); 1.1.1.21 (aldose reductase)

The same reaction in each source database:
- SABIO-RK 6898: H+ + NADPH + 4-Methoxybenzaldehyde = NADP+ + 4-Methoxybenzyl alcohol
